B-cell maturation antigen targeting strategies in multiple myeloma treatment, advantages and disadvantages
B-cell maturation antigen targeting strategies in multiple myeloma treatment, advantages and disadvantages. Shirin Teymouri Nobari, et al. J Transl Med. 2022;20:82. PMC8832753, F2

B-Cell Receptor (BCR), CD19 and CD40/BAFF receptors signaling, relationships and cross talk(s). The NF-κB is the most important pathway that activating by two: the classical (Canonical) and the alternative (noncanonical) pathways, with transcription factors including NF-κB1 (P50 and its precursor P105), NF-κB2(P52 and its precursor P100), RelA (P65) RelB, and c-Rel. The alternative pathway is the major pathway for B cell survival through BAFF-R, characterized by the presence of IKK1 and P100 phosphorylation cleaving to P52. The processed p52 heterodimerize with RelB, migrates to the nucleus, and induces transcription of anti-apoptotic genes. IKK1 is also phosphorylated by NIK. In unstimulated cells, TRAF3, TRAF2, and cIAPs1/2 factors are linked together, NIK is continuously destroyed by the proteasome, TRAF3, TRAF2, and cIAPs1/2 are factors for NIK ubiquitination and targeting it for degradation. After cell stimulation, TRAF3 is exposed to BAFF-R, which causes TRAF3 self-degradation by cIAPs 1/2 and TRAF2, this action leads to the stabilization of NIK and eventually causes cleavage of P100. The NF-κB alternative pathway is activated by the CD40 receptor too, a member of the TNF family. The BCR on mature naive recirculating B cells is achieved by the association of Igα/Igβ heterodimer. The classic pathway activated by the formation of P50 and P65 dimers after BAFF-R stimulation. Activation of canonical NF-κB signaling inducing through the Carma/Bcl10/ Malt1 (CBM) complex. In B cells, the PI3K signaling pathway activates PKCβ, so phosphorylated CARMA1 increases canonical activation of NF-κB through the CBM complex and phosphorylation of IKK2 by the TAB/TAK complex. IKK1 can contribute to the canonical IKK2/Nemo pathway, imparting important survival signals and it is also important in B cells for GC formation. recent studies show that the BCR induces p100 to facilitate BAFF-R signaling. The expression p100 acts as an inhibitor of p50 and p65. Therefore, canonical and non-canonical NF-κB pathways have special properties that ultimately determine the tempo and specificity of gene expression. Akt by disabling FOXO1, Prevents transcription of proapoptotic genes. It is observed that in the absence of FOXO1, peripheral B cells accumulate

Automatic matches of the figure's words to Homo sapiens gene names (unchecked): SYK, BLNK, BTK, PLCG2, BCL10, MALT1, CD19, BAD, PTEN, PI3, GSK3B, TRAF3, TRAF2, RELB
